Bucladesine
Oryctolagus cuniculus, Comparative Toxicogenomics Database, MeSH D003994

Interactions in context:
- Bucladesine promotes the reaction [SLC22A8 protein results in increased uptake of estrone sulfate] (PMID 15238352)
- N-(2-(4-bromocinnamylamino)ethyl)-5-isoquinolinesulfonamide inhibits the reaction [Bucladesine promotes the reaction [SLC22A8 protein results in increased uptake of estrone sulfate]] (PMID 15238352)

Effects on cell and tissue processes:
- Bucladesine inhibits the reaction [tricarbonylchloro(glycinato)ruthenium(II) inhibits the reaction [Sodium Chloride results in increased tubuloglomerular feedback]], in Kidney, Arterioles (PMID 22771768)
- Bucladesine promotes the reaction [Sodium Chloride results in increased tubuloglomerular feedback], in Kidney, Arterioles (PMID 22771768)
